Reaction: NAD+ + H2O + CDP-4-dehydro-3,6-dideoxy-D-glucose <-> NADH + H+ + CDP-4-dehydro-6-deoxy-D-glucose (SABIO-RK)